RNF185: pathway-derived functional interactions
Reactome functional interaction network. Organism: Homo sapiens.

RNF185 acts on [catalysis, same complex, shared input] RPS27A, UBA52, UBB, UBC.
RNF185 is functionally linked, without direction, to [same complex, shared input] CFTR.
RNF185 is functionally linked, without direction, to [same complex] DERL1, DERL2, ERLEC1, ERLIN1, ERLIN2, OS9, SEL1L, VCP.